RHEA:25723: L-tetrahomomethionine + reduced [NADPH--hemoprotein reductase] + O2 = N-hydroxy-L-tetrahomomethionine + oxidized [NADPH--hemoprotein reductase] + H2O + 2 H(+)

Left side:
- L-tetrahomomethionine [L-tetrahomomethionine zwitterion]: CHEBI:134634; formula C9H19NO2S, charge 0; SMILES CSCCCCCC[C@H]([NH3+])C(=O)[O-]
- reduced [NADPH--hemoprotein reductase]: GENERIC:11964; reactive part FMNH2 (CHEBI:57618)
- O2 [dioxygen]: CHEBI:15379; formula O2, charge 0; SMILES O=O
Right side:
- N-hydroxy-L-tetrahomomethionine [N-hydroxy-L-tetrahomomethioninate]: CHEBI:134668; formula C9H18NO3S, charge -1; SMILES CSCCCCCC[C@H](NO)C(=O)[O-]
- oxidized [NADPH--hemoprotein reductase]: GENERIC:11965; reactive part FMN (CHEBI:58210)
- H2O [water]: CHEBI:15377; formula H2O, charge 0; SMILES O
- 2 x H(+) [hydron]: CHEBI:15378; formula H, charge 1; SMILES [H+]
Reaction SMILES (left to right): CSCCCCCC[C@H]([NH3+])C(=O)[O-].CC1=C(C)C=C2C(=C1)NC1=C(NC(=O)NC1=O)N2C[C@H](O)[C@H](O)[C@H](O)COP(=O)([O-])[O-].O=O>>CSCCCCCC[C@H](NO)C(=O)[O-].CC1=C(C)C=C2C(=C1)/N=C1/C(=O)[N-]C(=O)N=C1N2C[C@H](O)[C@H](O)[C@H](O)COP(=O)([O-])[O-].[H]O[H].[H+].[H+]
Status: approved, chemically balanced.
Cross-references: MetaCyc RXN-12989
Comment: RHEA:25723 part of RHEA:33243
Specific form of: an L-polyhomomethionine + reduced [NADPH--hemoprotein reductase] + O2 = an L-N-hydroxypolyhomomethionine + oxidized [NADPH--hemoprotein reductase] + H2O + 2 H(+) (RHEA:24320)

Literature: PMID:12609033, PMID:11133994
